Organism: Mus musculus

Ligands in cell-cell communication lists:
- Sele (E-selectin): listed by Baccin 2020, NicheNet v1; most lists have ligand and receptor the other way round; predicted; membrane ligand; curators' verdict: not expressed
- Sell (L-selectin): listed by Baccin 2020, NicheNet v1; most lists have ligand and receptor the other way round; predicted; membrane ligand; curators' verdict: irrelevant
- Selp (P-selectin): listed by Baccin 2020, NicheNet v1; most lists have ligand and receptor the other way round; membrane ligand; curators' verdict: correct
- Ctsg (Cathepsin G): listed by NicheNet v1; predicted
- Vsir (V-type immunoglobulin domain-containing suppressor of T-cell activation): listed by ConnectomeDB2025; inferred from the human pair; PMID 31645726

Receptor: Selplg
Protein name: P-selectin glycoprotein ligand 1